# PdxW2 regulon

Organism: Chromohalobacter salexigens DSM 3043
Source: RegPrecise 3
Regulator type: Transcription factor
Size: 3 genes in 1 operons
Method: comparative genomics reconstruction; positions are relative to the first gene's start codon

Regulated operons:
- PF00583-PF00583-pdxO2. Site: ACTGGTTCCCC-(13)-ACTGGTTCTTC-(2)-GGGGAACCATT at -94 (score 12.3). Genes: PF00583 (Csal_1153): GCN5-related N-acetyltransferase domain; PF00583 (Csal_1154): GCN5-related N-acetyltransferase domain; pdxO2 (Csal_1155): Pyridoxamine 5'-phosphate oxidase-related, FMN-binding.

Biological process: Pyridoxine/pyridoxal homeostasis
Effector: Pyridoxal-5-phosphate
Regulator family: GntR/MocR
Regulator locus tag: Csal_1152
Regulog: PdxW2 - Oceanospirillales/Alteromonadales
